CD200: innate immunity interactions
Curated in InnateDB. Organism: Homo sapiens.

CD200 interacts with RELA (physical association; CD200 dna). chromatin immunoprecipitation assays, T cell, T-lymphocyte cell line, PMID 19386363
CD200 interacts with STAT1 (physical association; CD200 dna). chromatin immunoprecipitation assays, T cell, T-lymphocyte cell line, PMID 19386363
IRF1 interacts with CD200 (physical association; CD200 dna). chromatin immunoprecipitation assays, T cell, T-lymphocyte cell line, PMID 19386363